Illustration of the mechanism of NaIO3-induced retinal injury and the effects of quercetin
Protective Effect of Quercetin on Sodium Iodate-Induced Retinal Apoptosis through the Reactive Oxygen Species-Mediated Mitochondrion-Dependent Pathway. Yuan-Yen Chang, et al. Int J Mol Sci. 2021 Apr;22(8):4056. PMC8071060, F9

Illustration of the mechanism of NaIO3-induced retinal injury and the effects of quercetin. NaIO3 induces mitochondrial dysfunction through the PI3K/AKT signaling pathway and then Bax activates Cytochrome C, which causes apoptosis. Finally, IS-OS disruption occurs, which mimics AMD changes within the retinal tissue. Quercetin can activate Bcl-2 and inhibit apoptosis, thereby reducing the accumulation of oxidative damage.
